# (2,5-Anhydro-Man)1 (Man)3
KEGG glycan G08037

Properties
- Mass: 648.6
- Composition: (2,5-Anhydro-Man)1 (Man)3

Cross-references
- CCSD
- :
- 29060
- JCGGDB:
- JCGG-STR013668
